MNXR171749: reaction in the MetaNetX namespace

Reaction: a fatty acid + 1-(9Z-octadecenoyl)-sn-glycero-3-phosphate = a 1-(9Z-octadecenoyl)-2-acyl-sn-glycero-3-phosphate + H2O
Not balanced or not checked.

The same reaction in each source database:
- Rhea 62052: a 1-(9Z-octadecenoyl)-2-acyl-sn-glycero-3-phosphate + H2O = 1-(9Z-octadecenoyl)-sn-glycero-3-phosphate + a fatty acid + H(+)
